Relations of Homo sapiens CST6 in Comparative Toxicogenomics Database, through Pathway Commons
Gene-to-gene relations here were derived automatically, often by joining two papers through a shared chemical. They need not mean that one gene acts on the other.

CST6 has its expression controlled by NOG [PMID 27188386]; TGFB1 [PMID 30165855].
CST6 is affected by 17beta-estradiol [PMID 22574217, 25321415, 30165855]; 2,3,7,8-tetrachlorodibenzodioxine [PMID 23152189, 33387578]; 3-isobutyl-1-methyl-7H-xanthine [PMID 16997883]; 5-aza-2'-deoxycytidine [PMID 17043665, 21856257]; 8-Br-cAMP [PMID 16997883]; Arsenic [PMID 32525701]; Copper [PMID 24690739]; Lactic Acid [PMID 30851411]; N-nitrosodiethylamine [PMID 21527772]; Tanshinone I [PMID 15849732]; Tungsten carbide [PMID 20105288]; aflatoxin B1 [PMID 22100608]; all-trans-retinoic acid [PMID 16249480, 23830798]; amiodarone [PMID 19774075]; benzo[a]pyrene [PMID 22316170, 27901495]; bis(2-chloroethyl) sulfide [PMID 25102026]; bis(2-ethylhexyl) phthalate [PMID 31163220]; bisphenol A [PMID 25181051, 26363213, 35598803]; butan-1-ol [PMID 29432896]; cadmium atom [PMID 21120746]; cadmium dichloride [PMID 26472689]; calcitriol [PMID 12040012, 16002434]; carbamazepine [PMID 25979313]; cobalt atom [PMID 20105288]; cobalt dichloride [PMID 20105288].
CST6 is affected by cyclosporin A [PMID 27989131]; dexamethasone [PMID 16997883]; disulfiram [PMID 24690739]; dorsomorphin [PMID 27188386]; entinostat [PMID 26272509, 27188386]; hydroquinone [PMID 31256213]; methotrexate [PMID 21678067]; phenylmercury acetate [PMID 27188386]; potassium dichromate [PMID 11678601, 23608068]; sodium arsenite [PMID 34032870, 36209798]; trichostatin A [PMID 19503093]; triclosan [PMID 30510588]; zearalenone [PMID 28965971].